One subsystem of hanpo-GEM, a genome-scale metabolic model of Ogataea polymorpha: 5 reactions and 7 genes.

1. adenylate cyclase, EC 4.6.1.1
   ATP => 3',5'-cyclic AMP + diphosphate  (cytoplasm)
   Genes: Hanpo2_101505

2. catalase, EC 1.11.1.6
   2 hydrogen peroxide => 2 H2O + oxygen  (cytoplasm)
   Genes: Hanpo2_95533
   Evidence: PMID 3536508

3. catalase, EC 1.11.1.6
   2 hydrogen peroxide => 2 H2O + oxygen  (peroxisome)
   Genes: Hanpo2_95533
   Evidence: PMID 9931255

4. NAD nucleosidase nuclear, EC 3.5.1.-
   H2O + NAD => ADP-ribose + H+ + nicotinamide  (nucleus)
   Genes: Hanpo2_16871 or Hanpo2_17540 or Hanpo2_39664 or Hanpo2_43625
   Evidence: PMID 17482543

5. nicotinamidase, EC 3.5.1.19
   H2O + nicotinamide => ammonium + nicotinate  (cytoplasm)
   Genes: Hanpo2_98306

Genes: Hanpo2_101505, Hanpo2_95533, Hanpo2_16871, Hanpo2_17540, Hanpo2_39664, Hanpo2_43625, Hanpo2_98306

Subsystem: Longevity regulating pathway - multiple species